A KEGG ortholog group

Pathways
- Biofilm formation - Vibrio cholerae (map05111)

Functional classification
- Enzymes > 2. Transferases > 2.7  Transferring phosphorus-containing groups > 2.7.7  Nucleotidyltransferases > 2.7.7.65  this ortholog

This ortholog is diguanylate cyclase.
KEGG ortholog K20959
Symbol: cdgM
EC: 2.7.7.65

Cross-references
- COG: COG2199 COG3614
- GO: 0052621

References
- Shikuma NJ et al. Cellular levels and binding of c-di-GMP control subcellular localization and activity of the Vibrio cholerae transcriptional regulator VpsT. PLoS Pathog 8:e1002719 (2012) doi:10.1371/journal.ppat.1002719
